Glycan: (Gal)2 (GlcA)1 (GlcNAc)2 (Man)1 (Ser/Thr)1
KEGG glycan G13083

[Properties]
- Mass: 1068.9 (Ser/Thr)
- Composition: (Gal)2 (GlcA)1 (GlcNAc)2 (Man)1 (Ser/Thr)1

[Pathways]
- Mannose type O-glycan biosynthesis (map00515)
- Metabolic pathways (map01100)
